Complex: D2 receptor-GluR2-GluR1 complex
Species: Rattus norvegicus
Database: CORUM
Description: The authors show that D2 receptors interact with the GluR1 subunit only in the presence of the GluR2 subunit, indicating that GluR2 subunit is responsible for D2-AMPA receptor complex formation. In further experiments they show that D2 receptors interact with GluR2 subunit through NSF.
Functions: intracellular protein transport; protein targeting; protein transport; cation transmembrane transporter activity; cation transport; ion channel activity; dopamine receptor signaling pathway; synaptic transmission
Cell line: brain
Purification: anti bait coimmunoprecipitation; pull down
Reference: PMID 15858065

Subunits (3):
- Drd2 (dopamine receptor D2): D
- Gria1 (glutamate ionotropic receptor AMPA type subunit 1): Glutamate receptor 1
- Gria2 (glutamate ionotropic receptor AMPA type subunit 2): Glutamate receptor 2
